Organisms with evidence: Synechococcus elongatus PCC 7942 = FACHB-805, Arabidopsis thaliana
Source: MetaCyc

Reactions in order:
1. 2-oxoglutarate + L-glutamine + 2 reduced ferredoxin [iron-sulfur] cluster + 2 H+ => 2 L-glutamate + 2 oxidized ferredoxin [iron-sulfur] cluster (EC 1.4.7.1)
   enzyme: glutamate synthase, gene not recorded (protein glutamate synthase (ferredoxin-dependent))
   enzyme: glutamate synthase (ferredoxin) [Synechococcus elongatus], encoded by glsF (Q31PU9)
   enzyme: glutamate synthase [Arabidopsis thaliana], encoded by GLU1

Genes (2): glsF, GLU1

Pathway name: L-glutamate biosynthesis V

Identifier: PWY-4341
Pathway class: L-glutamate Biosynthesis
Expected taxonomic range: Viridiplantae; Cyanobacteriota
